A compound

Properties
- Formula: C29H36O16
- Exact mass: 640.2003
- Mol weight: 640.58

Name of this compound: Plantamajoside
KEGG compound C10485

Cross-references
- CAS: 104777-68-6
- PubChem: 12668
- ChEBI: 8256
- KNApSAcK: C00002767
- J-GLOBAL: J410.470F
